C1a-C1b:*-C1b:P1b-P1b
KEGG reaction class RC03075 (atom-type changes at the reaction centre, the different atoms and the matched atoms)

Substrate-product pairs:
2-Hydroxyethylphosphonate / Methylphosphonate

Reactions:
2-Hydroxyethylphosphonate + Oxygen <=> Methylphosphonate + HCO3- (R10191)
